MNXR176153: (S)-selective hydroxynitrile lyase

Reaction: an aromatic aldehyde + hydrogen cyanide = Aromatic-S-hydroxynitriles
Not balanced or not checked.
Compounds:
- an aromatic aldehyde (MNXM5058; chebi:33855), CHO*, charge 0, SMILES [*]C=O
- hydrogen cyanide (MNXM727657; chebi:18407), CHN, charge 0, SMILES [H]C#N
- Aromatic-S-hydroxynitriles (MNXM726405; seedM:cpd22396), C2H2NO*, charge 0, SMILES [*][C@H](O)C#N
EC numbers: 4.1.2.47 ((S)-hydroxynitrile lyase)

The same reaction in each source database:
- ModelSEED rxn22086 ((S)-selective hydroxynitrile lyase; (S)-HbHNL; (S)-MeHNL; (S)-cyanohydrin carbonyl-lyase (cyanide forming); (S)-cyanohydrin lyase (cyanide forming); (S)-cyanohydrin producing hydroxynitrile lyase; (S)-hydroxynitrile lyase; (S)-oxynitrilase; HbHNL; MeHNL; RXN-11732.c; hydroxynitrile lyase; oxynitrilase): Aromatic-S-hydroxynitriles = HCN + Aryl-Aldehyde
